RHEA:24020: argininosuccinate lyase (part 1 of 3)

Enzyme classification: EC 4.3.2.1, argininosuccinate lyase
Equation: 2-(N(omega)-L-arginino)succinate = fumarate + L-arginine
Left side:
- 2-(N(omega)-L-arginino)succinate [(Nω-L-arginino)succinate(1−)]: CHEBI:57472; formula C10H17N4O6, charge -1; SMILES [NH2+]=C(NCCC[C@H]([NH3+])C(=O)[O-])NC(CC(=O)[O-])C(=O)[O-]
Right side:
- fumarate [fumarate(2−)]: CHEBI:29806; formula C4H2O4, charge -2; SMILES O=C([O-])/C=C/C(=O)[O-]
- L-arginine [L-argininium(1+)]: CHEBI:32682; formula C6H15N4O2, charge 1; SMILES NC(=[NH2+])NCCC[C@H]([NH3+])C(=O)[O-]
Reaction SMILES (left to right): [NH2+]=C(NCCC[C@H]([NH3+])C(=O)[O-])NC(CC(=O)[O-])C(=O)[O-]>>O=C([O-])/C=C/C(=O)[O-].NC(=[NH2+])NCCC[C@H]([NH3+])C(=O)[O-]
Status: approved, chemically balanced.
Gene Ontology function: GO:0004056 argininosuccinate lyase activity
Cross-references: Reactome R-HSA-70573.5; EcoCyc ARGSUCCINLYA-RXN; MetaCyc ARGSUCCINLYA-RXN; KEGG R01086

Enzymes curated in Swiss-Prot (621 proteins, 615 organisms):
- Anas platyrhynchos (Mallard) (Anas boschas): ASL2, Argininosuccinate lyase (P24058; experimental; PMID:10029536, PMID:11258884, PMID:11698398, PMID:15320872, PMID:9369472)
- Anser anser anser (Western greylag goose): ASL, Argininosuccinate lyase (P33110; experimental; PMID:16101585)
- Columba livia (Rock dove): ASL, Argininosuccinate lyase (Q01592; experimental; PMID:1477105)
- Homo sapiens (Human): ASL, Argininosuccinate lyase (P04424; physiological direction left-to-right and right-to-left; experimental; PMID:11747432, PMID:11747433, PMID:2263616, PMID:9045711)
- Limnospira platensis (strain NIES-39 / UTEX 3086 / IAM M-135) (Arthrospira platensis): argH, Argininosuccinate lyase (P0DXD4; physiological direction left-to-right; experimental; PMID:35583703)
- Nostoc punctiforme (strain ATCC 29133 / PCC 73102): argH, Argininosuccinate lyase (Q9LAE5; experimental; PMID:11683360)
- Nostoc sp. (strain PCC 7120 / SAG 25.82 / UTEX 2576): argH, Argininosuccinate lyase (Q8YQE6; physiological direction left-to-right; experimental; PMID:35583703)
- Synechocystis sp. (strain ATCC 27184 / PCC 6803 / Kazusa): argH, Argininosuccinate lyase (P73257; physiological direction left-to-right; experimental; PMID:35583703)
- Acaryochloris marina (strain MBIC 11017): argH, Argininosuccinate lyase (B0CEZ5; by sequence model)
- Acetivibrio thermocellus (strain ATCC 27405 / DSM 1237 / JCM 9322 / NBRC 103400 / NCIMB 10682 / NRRL B-4536 / VPI 7372) (Clostridium thermocellum): argH, Argininosuccinate lyase (A3DBU0; by sequence model)
- Acidiphilium cryptum (strain JF-5): argH, Argininosuccinate lyase (A5FWI3; by sequence model)
- Acidobacterium capsulatum (strain ATCC 51196 / DSM 11244 / BCRC 80197 / JCM 7670 / NBRC 15755 / NCIMB 13165 / 161): argH, Argininosuccinate lyase (C1F4E8; by sequence model)
- Acidothermus cellulolyticus (strain ATCC 43068 / DSM 8971 / 11B): argH, Argininosuccinate lyase (A0LUB8; by sequence model)
- Acidovorax ebreus (strain TPSY) (Diaphorobacter sp. (strain TPSY)): argH, Argininosuccinate lyase (B9MDU0; by sequence model)
- Acidovorax sp. (strain JS42): argH, Argininosuccinate lyase (A1WB09; by sequence model)
- Acinetobacter baumannii (strain AB0057): argH, Argininosuccinate lyase (B7I338; by sequence model)
- Acinetobacter baumannii (strain AB307-0294): argH, Argininosuccinate lyase (B7H1L9; by sequence model)
- Acinetobacter baumannii (strain ACICU): argH, Argininosuccinate lyase (B2I1W9; by sequence model)
- Acinetobacter baumannii (strain ATCC 17978 / DSM 105126 / CIP 53.77 / LMG 1025 / NCDC KC755 / 5377): argH, Argininosuccinate lyase (A3M1E0; by sequence model)
- Acinetobacter baumannii (strain AYE): argH, Argininosuccinate lyase (B0VDE4; by sequence model)
- Acinetobacter baumannii (strain SDF): argH, Argininosuccinate lyase (B0VMC7; by sequence model)
- Acinetobacter baylyi (strain ATCC 33305 / BD413 / ADP1): argH, Argininosuccinate lyase (Q6FFB2; by sequence model)
- Actinobacillus pleuropneumoniae serotype 3 (strain JL03): argH, Argininosuccinate lyase (B0BQC2; by sequence model)
- Actinobacillus pleuropneumoniae serotype 5b (strain L20): argH, Argininosuccinate lyase (A3N1I1; by sequence model)
- Actinobacillus pleuropneumoniae serotype 7 (strain AP76): argH, Argininosuccinate lyase (B3GY67; by sequence model)
- Actinobacillus succinogenes (strain ATCC 55618 / DSM 22257 / CCUG 43843 / 130Z): argH, Argininosuccinate lyase (A6VKY5; by sequence model)
- Aeromonas hydrophila subsp. hydrophila (strain ATCC 7966 / DSM 30187 / BCRC 13018 / CCUG 14551 / JCM 1027 / KCTC 2358 / NCIMB 9240 / NCTC 8049): argH, Argininosuccinate lyase (A0KFV4; by sequence model)
- Aeromonas salmonicida (strain A449): argH, Argininosuccinate lyase (A4SIM6; by sequence model)
- Agrobacterium fabrum (strain C58 / ATCC 33970) (Agrobacterium tumefaciens (strain C58)): argH2, Argininosuccinate lyase 2 (Q8U705; by sequence model); argH1, Argininosuccinate lyase 1 (Q8U9X6; by sequence model)
- Albidiferax ferrireducens (strain ATCC BAA-621 / DSM 15236 / T118) (Rhodoferax ferrireducens): argH, Argininosuccinate lyase (Q21XR4; by sequence model)
- Alcanivorax borkumensis (strain ATCC 700651 / DSM 11573 / NCIMB 13689 / SK2): argH, Argininosuccinate lyase (Q0VM25; by sequence model)
- Aliarcobacter butzleri (strain RM4018) (Arcobacter butzleri): argH, Argininosuccinate lyase (A8ESF7; by sequence model)
- Aliivibrio fischeri (strain ATCC 700601 / ES114) (Vibrio fischeri): argH, Bifunctional protein ArgH (Q5E2E8)
- Alkalilimnicola ehrlichii (strain ATCC BAA-1101 / DSM 17681 / MLHE-1): argH, Argininosuccinate lyase (Q0A574; by sequence model)
- Alkaliphilus metalliredigens (strain QYMF): argH, Argininosuccinate lyase (A6TL09; by sequence model)
- Alteromonas mediterranea (strain DSM 17117 / CIP 110805 / LMG 28347 / Deep ecotype): argH, Argininosuccinate lyase (B4S0H4; by sequence model)
- Anaeromyxobacter dehalogenans (strain 2CP-C): argH, Argininosuccinate lyase (Q2IGX8; by sequence model)
- Anaeromyxobacter dehalogenans (strain ATCC BAA-258 / DSM 21875 / 2CP-1): argH, Argininosuccinate lyase (B8JAN8; by sequence model)
- Anaeromyxobacter sp. (strain Fw109-5): argH, Argininosuccinate lyase (A7H771; by sequence model)
- Anaeromyxobacter sp. (strain K): argH, Argininosuccinate lyase (B4UHY4; by sequence model)
- Anoxybacillus flavithermus (strain DSM 21510 / WK1): argH, Argininosuccinate lyase (B7GGR5; by sequence model)
- Aquarana catesbeiana (American bullfrog) (Rana catesbeiana): ASL, Argininosuccinate lyase (P51464)
- Aquifex aeolicus (strain VF5): argH, Argininosuccinate lyase (O67383; by sequence model)
- Arabidopsis thaliana (Mouse-ear cress): At5g10920, Argininosuccinate lyase, chloroplastic (Q9LEU8)
- Archaeoglobus fulgidus (strain ATCC 49558 / DSM 4304 / JCM 9628 / NBRC 100126 / VC-16): argH, Argininosuccinate lyase (O29379; by sequence model)
- Aromatoleum aromaticum (strain DSM 19018 / LMG 30748 / EbN1) (Azoarcus sp. (strain EbN1)): argH, Argininosuccinate lyase (Q5P7H3; by sequence model)
- Azoarcus olearius: argH, Argininosuccinate lyase (A1K451; by sequence model)
- Azotobacter vinelandii (strain DJ / ATCC BAA-1303): argH, Argininosuccinate lyase (C1DJ48; by sequence model)
- Bacillus anthracis: argH-2, Argininosuccinate lyase (Q81KV8; by sequence model)
- Bacillus anthracis (strain A0248): argH, Argininosuccinate lyase (C3PB96; by sequence model)
- Bacillus anthracis (strain CDC 684 / NRRL 3495): argH, Argininosuccinate lyase (C3L913; by sequence model)
- Bacillus cereus (strain AH187): argH, Argininosuccinate lyase (B7HRS6; by sequence model)
- Bacillus cereus (strain AH820): argH, Argininosuccinate lyase (B7JS05; by sequence model)
- Bacillus cereus (strain ATCC 10987 / NRS 248): argH, Argininosuccinate lyase (Q72ZA4; by sequence model)
- Bacillus cereus (strain ATCC 14579 / DSM 31 / CCUG 7414 / JCM 2152 / NBRC 15305 / NCIMB 9373 / NCTC 2599 / NRRL B-3711): argH, Argininosuccinate lyase (Q817C7; by sequence model)
- Bacillus cereus (strain B4264): argH, Argininosuccinate lyase (B7H6Y4; by sequence model)
- Bacillus cereus (strain G9842): argH, Argininosuccinate lyase (B7IK28; by sequence model)
- Bacillus cereus (strain ZK / E33L): argH, Argininosuccinate lyase (Q633G5; by sequence model)
- Bacillus cytotoxicus (strain DSM 22905 / CIP 110041 / 391-98 / NVH 391-98): argH, Argininosuccinate lyase (A7GTR4; by sequence model)
- Bacillus licheniformis (strain ATCC 14580 / DSM 13 / JCM 2505 / CCUG 7422 / NBRC 12200 / NCIMB 9375 / NCTC 10341 / NRRL NRS-1264 / Gibson 46): argH, Argininosuccinate lyase (Q65G68; by sequence model)
- Bacillus mycoides (strain KBAB4) (Bacillus weihenstephanensis): argH, Argininosuccinate lyase (A9VKE0; by sequence model)
- Bacillus pumilus (strain SAFR-032): argH, Argininosuccinate lyase (A8FG69; by sequence model)
- Bacillus subtilis (strain 168): argH, Argininosuccinate lyase (O34858; by sequence model)
- Bacillus thuringiensis (strain Al Hakam): argH, Argininosuccinate lyase (A0RJM3; by sequence model)
- Bacillus thuringiensis subsp. konkukian (strain 97-27): argH, Argininosuccinate lyase (Q6HCP8; by sequence model)
- Bacillus velezensis (strain DSM 23117 / BGSC 10A6 / LMG 26770 / FZB42) (Bacillus amyloliquefaciens subsp. plantarum): argH, Argininosuccinate lyase (A7Z7L9; by sequence model)
- Bacteroides fragilis (strain ATCC 25285 / DSM 2151 / CCUG 4856 / JCM 11019 / LMG 10263 / NCTC 9343 / Onslow / VPI 2553 / EN-2): argH, Argininosuccinate lyase (Q5LI10; by sequence model)
- Bacteroides fragilis (strain YCH46): argH, Argininosuccinate lyase (Q64Z15; by sequence model)
- Bacteroides thetaiotaomicron (strain ATCC 29148 / DSM 2079 / JCM 5827 / CCUG 10774 / NCTC 10582 / VPI-5482 / E50): argH, Argininosuccinate lyase (Q8A1D3; by sequence model)
- Bartonella bacilliformis (strain ATCC 35685 / KC583 / Herrer 020/F12,63): argH, Argininosuccinate lyase (A1UQY9; by sequence model)
- Bartonella tribocorum (strain DSM 28219 / CCUG 45778 / CIP 105476 / IBS 506): argH, Argininosuccinate lyase (A9IZG7; by sequence model)
- Bifidobacterium longum (strain DJO10A): argH, Argininosuccinate lyase (B3DSY6; by sequence model)
- Bifidobacterium longum (strain NCC 2705): argH, Argininosuccinate lyase (Q8G5F3; by sequence model)
- Bifidobacterium longum subsp. infantis (strain ATCC 15697 / DSM 20088 / JCM 1222 / NCTC 11817 / S12): argH, Argininosuccinate lyase (B7GTN9; by sequence model)
- Bordetella avium (strain 197N): argH, Argininosuccinate lyase (Q2L1J6; by sequence model)
- Bordetella bronchiseptica (strain ATCC BAA-588 / NCTC 13252 / RB50) (Alcaligenes bronchisepticus): argH, Argininosuccinate lyase (Q7WJI7; by sequence model)
- Bordetella parapertussis (strain 12822 / ATCC BAA-587 / NCTC 13253): argH, Argininosuccinate lyase (Q7WAE4; by sequence model)
- Bordetella pertussis (strain Tohama I / ATCC BAA-589 / NCTC 13251): argH, Argininosuccinate lyase (Q7VVG6; by sequence model)
- Bos taurus (Bovine): ASL, Argininosuccinate lyase (Q3SZJ0; physiological direction left-to-right and right-to-left; by similarity)
- Bradyrhizobium diazoefficiens (strain JCM 10833 / BCRC 13528 / IAM 13628 / NBRC 14792 / USDA 110): argH, Argininosuccinate lyase (P59613; by sequence model)
- Bradyrhizobium sp. (strain BTAi1 / ATCC BAA-1182): argH, Argininosuccinate lyase (A5EB50; by sequence model)
- Bradyrhizobium sp. (strain ORS 278): argH, Argininosuccinate lyase (A4Z1S4; by sequence model)
- Brucella abortus (strain 2308): argH, Argininosuccinate lyase (Q2YR87; by sequence model)
- Brucella abortus (strain S19): argH, Argininosuccinate lyase (B2S8N8; by sequence model)
- Brucella abortus biovar 1 (strain 9-941): argH, Argininosuccinate lyase (Q57AS3; by sequence model)
- Brucella anthropi (strain ATCC 49188 / DSM 6882 / CCUG 24695 / JCM 21032 / LMG 3331 / NBRC 15819 / NCTC 12168 / Alc 37) (Ochrobactrum anthropi): argH, Argininosuccinate lyase (A6WXL6; by sequence model)
- Brucella canis (strain ATCC 23365 / NCTC 10854 / RM-666): argH, Argininosuccinate lyase (A9M968; by sequence model)
- Brucella melitensis biotype 1 (strain ATCC 23456 / CCUG 17765 / NCTC 10094 / 16M): argH, Argininosuccinate lyase (Q8YJJ7; by sequence model)
- Brucella melitensis biotype 2 (strain ATCC 23457): argH, Argininosuccinate lyase (C0RFM4; by sequence model)
- Brucella suis (strain ATCC 23445 / NCTC 10510): argH, Argininosuccinate lyase (B0CIY4; by sequence model)
- Brucella suis biovar 1 (strain 1330): argH, Argininosuccinate lyase (Q8FYA4; by sequence model)
- Buchnera aphidicola subsp. Acyrthosiphon pisum (strain APS) (Acyrthosiphon pisum symbiotic bacterium): argH, Argininosuccinate lyase (P57159; by sequence model)
- Buchnera aphidicola subsp. Baizongia pistaciae (strain Bp): argH, Argininosuccinate lyase (P59614; by sequence model)
- Buchnera aphidicola subsp. Cinara cedri (strain Cc): argH, Argininosuccinate lyase (Q058D5; by sequence model)
- Buchnera aphidicola subsp. Schizaphis graminum (strain Sg): argH, Argininosuccinate lyase (Q8KA59; by sequence model)
- Burkholderia cenocepacia (strain ATCC BAA-245 / DSM 16553 / LMG 16656 / NCTC 13227 / J2315 / CF5610) (Burkholderia cepacia (strain J2315)): argH, Argininosuccinate lyase (B4E8D2; by sequence model)
- Burkholderia cenocepacia (strain HI2424): argH, Argininosuccinate lyase (A0K9K2; by sequence model)
- Burkholderia lata (strain ATCC 17760 / DSM 23089 / LMG 22485 / NCIMB 9086 / R18194 / 383): argH, Argininosuccinate lyase (Q39DW2; by sequence model)
- Burkholderia mallei (strain ATCC 23344): argH, Argininosuccinate lyase (Q62LD1; by sequence model)
- Burkholderia mallei (strain NCTC 10229): argH, Argininosuccinate lyase (A2SAG6; by sequence model)
- Burkholderia mallei (strain NCTC 10247): argH, Argininosuccinate lyase (A3MLL6; by sequence model)
- Burkholderia mallei (strain SAVP1): argH, Argininosuccinate lyase (A1V5V1; by sequence model)
- Burkholderia multivorans (strain ATCC 17616 / 249): argH, Argininosuccinate lyase (P59615; by sequence model)
- Burkholderia orbicola (strain AU 1054): argH, Argininosuccinate lyase (Q1BUI4; by sequence model)
- Burkholderia orbicola (strain MC0-3): argH, Argininosuccinate lyase (B1JWR5; by sequence model)
- Burkholderia thailandensis (strain ATCC 700388 / DSM 13276 / CCUG 48851 / CIP 106301 / E264): argH, Argininosuccinate lyase (Q2T079; by sequence model)
- Burkholderia vietnamiensis (strain G4 / LMG 22486) (Burkholderia cepacia (strain R1808)): argH, Argininosuccinate lyase (A4JGV8; by sequence model)
- Caldanaerobacter subterraneus subsp. tengcongensis (strain DSM 15242 / JCM 11007 / NBRC 100824 / MB4) (Thermoanaerobacter tengcongensis): argH, Argininosuccinate lyase (Q8R7C3; by sequence model)
- Caldicellulosiruptor bescii (strain ATCC BAA-1888 / DSM 6725 / KCTC 15123 / Z-1320) (Anaerocellum thermophilum): argH, Argininosuccinate lyase (B9MRP4; by sequence model)
- Caldicellulosiruptor saccharolyticus (strain ATCC 43494 / DSM 8903 / Tp8T 6331): argH, Argininosuccinate lyase (A4XKG3; by sequence model)
- Campylobacter concisus (strain 13826): argH, Argininosuccinate lyase (A7ZC90; by sequence model)
- Campylobacter curvus (strain 525.92): argH, Argininosuccinate lyase (A7GXA8; by sequence model)
- Campylobacter hominis (strain ATCC BAA-381 / DSM 21671 / CCUG 45161 / LMG 19568 / NCTC 13146 / CH001A): argH, Argininosuccinate lyase (A7I3C8; by sequence model)
- Campylobacter jejuni (strain RM1221): argH, Argininosuccinate lyase (Q5HUM8; by sequence model)
- Campylobacter jejuni subsp. doylei (strain ATCC BAA-1458 / RM4099 / 269.97): argH, Argininosuccinate lyase (A7H3C0; by sequence model)
- Campylobacter jejuni subsp. jejuni serotype O:2 (strain ATCC 700819 / NCTC 11168): argH, Argininosuccinate lyase (Q46104; by sequence model)
- Campylobacter jejuni subsp. jejuni serotype O:23/36 (strain 81-176): argH, Argininosuccinate lyase (A1VZR4; by sequence model)
- Campylobacter jejuni subsp. jejuni serotype O:6 (strain 81116 / NCTC 11828): argH, Argininosuccinate lyase (A8FLY0; by sequence model)
- Candida albicans (Yeast): ARG4, Argininosuccinate lyase (P43061)
- Carboxydothermus hydrogenoformans (strain ATCC BAA-161 / DSM 6008 / Z-2901): argH, Argininosuccinate lyase (Q3A9W6; by sequence model)
- Caulobacter sp. (strain K31): argH, Argininosuccinate lyase (B0T2T7; by sequence model)
- Caulobacter vibrioides (strain ATCC 19089 / CIP 103742 / CB 15) (Caulobacter crescentus): argH, Argininosuccinate lyase (Q9A683; by sequence model)
- Cereibacter sphaeroides (strain ATCC 17023 / DSM 158 / JCM 6121 / CCUG 31486 / LMG 2827 / NBRC 12203 / NCIMB 8253 / ATH 2.4.1.) (Rhodobacter sphaeroides): argH, Argininosuccinate lyase (Q3IZY2; by sequence model)
- Cereibacter sphaeroides (strain ATCC 17025 / ATH 2.4.3) (Rhodobacter sphaeroides): argH, Argininosuccinate lyase (A4WVB9; by sequence model)
- Cereibacter sphaeroides (strain ATCC 17029 / ATH 2.4.9) (Rhodobacter sphaeroides): argH, Argininosuccinate lyase (A3PMB7; by sequence model)
- Chelativorans sp. (strain BNC1): argH, Argininosuccinate lyase (Q11DW5; by sequence model)
- Chlamydomonas reinhardtii (Chlamydomonas smithii): ARG7, Argininosuccinate lyase (P22675)
- Chlorobaculum parvum (strain DSM 263 / NCIMB 8327) (Chlorobium vibrioforme subsp. thiosulfatophilum): argH, Argininosuccinate lyase (B3QN90; by sequence model)
- Chlorobaculum tepidum (strain ATCC 49652 / DSM 12025 / NBRC 103806 / TLS) (Chlorobium tepidum): argH, Argininosuccinate lyase (Q8KDJ5; by sequence model)
- Chlorobium chlorochromatii (strain CaD3): argH, Argininosuccinate lyase (Q3ASM4; by sequence model)
- Chlorobium limicola (strain DSM 245 / NBRC 103803 / 6330): argH, Argininosuccinate lyase (B3ECP3; by sequence model)
- Chlorobium luteolum (strain DSM 273 / BCRC 81028 / 2530) (Pelodictyon luteolum): argH, Argininosuccinate lyase (Q3B426; by sequence model)
- Chlorobium phaeobacteroides (strain DSM 266 / SMG 266 / 2430): argH, Argininosuccinate lyase (A1BG31; by sequence model)
- Chloroflexus aggregans (strain MD-66 / DSM 9485): argH, Argininosuccinate lyase (B8GD12; by sequence model)
- Chloroflexus aurantiacus (strain ATCC 29364 / DSM 637 / Y-400-fl): argH, Argininosuccinate lyase (B9LD91; by sequence model)
- Chloroflexus aurantiacus (strain ATCC 29366 / DSM 635 / J-10-fl): argH, Argininosuccinate lyase (A9WJR8; by sequence model)
- Chromobacterium violaceum (strain ATCC 12472 / DSM 30191 / JCM 1249 / CCUG 213 / NBRC 12614 / NCIMB 9131 / NCTC 9757 / MK): argH, Argininosuccinate lyase (Q7P1U7; by sequence model)
- Chromohalobacter israelensis (strain ATCC BAA-138 / DSM 3043 / CIP 106854 / NCIMB 13768 / 1H11) (Chromohalobacter salexigens): argH, Argininosuccinate lyase (Q1QSV4; by sequence model)
- Citrifermentans bemidjiense (strain ATCC BAA-1014 / DSM 16622 / JCM 12645 / Bem) (Geobacter bemidjiensis): argH, Argininosuccinate lyase (B5ED16; by sequence model)
- Citrobacter koseri (strain ATCC BAA-895 / CDC 4225-83 / SGSC4696): argH, Argininosuccinate lyase (A8AKW2; by sequence model)
- Clavibacter michiganensis subsp. michiganensis (strain NCPPB 382): argH, Argininosuccinate lyase (A5CSI8; by sequence model)
- Clavibacter sepedonicus (Clavibacter michiganensis subsp. sepedonicus): argH, Argininosuccinate lyase (B0RHD6; by sequence model)
- Clostridioides difficile (strain 630) (Peptoclostridium difficile): argH, Argininosuccinate lyase (Q182I5; by sequence model)
- Clostridium acetobutylicum (strain ATCC 824 / DSM 792 / JCM 1419 / IAM 19013 / LMG 5710 / NBRC 13948 / NRRL B-527 / VKM B-1787 / 2291 / W): argH, Argininosuccinate lyase (Q97KE5; by sequence model)
- Clostridium beijerinckii (strain ATCC 51743 / NCIMB 8052) (Clostridium acetobutylicum): argH, Argininosuccinate lyase (A6M1Z5; by sequence model)
- Clostridium botulinum (strain 657 / Type Ba4): argH, Argininosuccinate lyase (C3L1U2; by sequence model)
- Clostridium botulinum (strain ATCC 19397 / Type A): argH, Argininosuccinate lyase (A7FWU5; by sequence model)
- Clostridium botulinum (strain Alaska E43 / Type E3): argH, Argininosuccinate lyase (B2UYI1; by sequence model)
- Clostridium botulinum (strain Eklund 17B / Type B): argH, Argininosuccinate lyase (B2TQ24; by sequence model)
- Clostridium botulinum (strain Hall / ATCC 3502 / NCTC 13319 / Type A): argH, Argininosuccinate lyase (A5I5A3; by sequence model)
- Clostridium botulinum (strain Kyoto / Type A2): argH, Argininosuccinate lyase (C1FU67; by sequence model)
- Clostridium botulinum (strain Langeland / NCTC 10281 / Type F): argH, Argininosuccinate lyase (A7GGQ8; by sequence model)
- Clostridium botulinum (strain Loch Maree / Type A3): argH, Argininosuccinate lyase (B1KXY0; by sequence model)
- Clostridium botulinum (strain Okra / Type B1): argH, Argininosuccinate lyase (B1IK07; by sequence model)
- Clostridium kluyveri (strain ATCC 8527 / DSM 555 / NBRC 12016 / NCIMB 10680 / K1): argH, Argininosuccinate lyase (A5N6U3; by sequence model)
- Clostridium kluyveri (strain NBRC 12016): argH, Argininosuccinate lyase (B9E0B2; by sequence model)
- Clostridium novyi (strain NT): argH, Argininosuccinate lyase (A0Q1Z1; by sequence model)
- Clostridium perfringens (strain 13 / Type A): argH, Argininosuccinate lyase (Q8XMJ8; by sequence model)
- Clostridium perfringens (strain ATCC 13124 / DSM 756 / JCM 1290 / NCIMB 6125 / NCTC 8237 / Type A): argH, Argininosuccinate lyase (Q0TTA6; by sequence model)
- Clostridium tetani (strain Massachusetts / E88): argH, Argininosuccinate lyase (P59616; by sequence model)
- Corynebacterium diphtheriae (strain ATCC 700971 / NCTC 13129 / Biotype gravis): argH, Argininosuccinate lyase (Q6NHG4; by sequence model)
- Corynebacterium efficiens (strain DSM 44549 / YS-314 / AJ 12310 / JCM 11189 / NBRC 100395): argH, Argininosuccinate lyase (Q8FTM8; by sequence model)
- Corynebacterium glutamicum (strain ATCC 13032 / DSM 20300 / JCM 1318 / BCRC 11384 / CCUG 27702 / LMG 3730 / NBRC 12168 / NCIMB 10025 / NRRL B-2784 / 534): argH, Argininosuccinate lyase (O88101; by sequence model)
- Corynebacterium glutamicum (strain R): argH, Argininosuccinate lyase (A4QDZ5; by sequence model)
- Corynebacterium jeikeium (strain K411): argH, Argininosuccinate lyase (Q4JVZ7; by sequence model)
- Crocosphaera subtropica (strain ATCC 51142 / BH68) (Cyanothece sp. (strain ATCC 51142)): argH, Argininosuccinate lyase (B1X082; by sequence model)
- Cronobacter sakazakii (strain ATCC BAA-894) (Enterobacter sakazakii): argH, Argininosuccinate lyase (A7ML84; by sequence model)
- Cupriavidus metallidurans (strain ATCC 43123 / DSM 2839 / NBRC 102507 / CH34) (Ralstonia metallidurans): argH, Argininosuccinate lyase (Q1LJQ2; by sequence model)
- Cupriavidus necator (strain ATCC 17699 / DSM 428 / KCTC 22496 / NCIMB 10442 / H16 / Stanier 337) (Ralstonia eutropha): argH, Argininosuccinate lyase (Q0K7M0; by sequence model)
- Cupriavidus pinatubonensis (strain JMP 134 / LMG 1197) (Cupriavidus necator (strain JMP 134)): argH, Argininosuccinate lyase (Q474V6; by sequence model)
- Cutibacterium acnes (strain DSM 16379 / KPA171202) (Propionibacterium acnes): argH, Argininosuccinate lyase (Q6A816; by sequence model)
- Dechloromonas aromatica (strain RCB): argH, Argininosuccinate lyase (Q479S1; by sequence model)
- Dehalococcoides mccartyi (strain ATCC BAA-2100 / JCM 16839 / KCTC 5957 / BAV1): argH, Argininosuccinate lyase (A5FQ74; by sequence model)
- Dehalococcoides mccartyi (strain ATCC BAA-2266 / KCTC 15142 / 195) (Dehalococcoides ethenogenes (strain 195)): argH, Argininosuccinate lyase (Q3Z726; by sequence model)
- Dehalococcoides mccartyi (strain CBDB1): argH, Argininosuccinate lyase (Q3ZYF9; by sequence model)
- Deinococcus deserti (strain DSM 17065 / CIP 109153 / LMG 22923 / VCD115): argH, Argininosuccinate lyase (C1CXS0; by sequence model)
- Deinococcus geothermalis (strain DSM 11300 / CIP 105573 / AG-3a): argH, Argininosuccinate lyase (Q1IWM5; by sequence model)
- Deinococcus radiodurans (strain ATCC 13939 / DSM 20539 / JCM 16871 / CCUG 27074 / LMG 4051 / NBRC 15346 / NCIMB 9279 / VKM B-1422 / R1): argH, Argininosuccinate lyase (Q9RWJ0; by sequence model)
- Desulfatibacillum aliphaticivorans: argH, Argininosuccinate lyase (B8FH31; by sequence model)
- Desulfitobacterium hafniense (strain DSM 10664 / DCB-2): argH, Argininosuccinate lyase (B8FWX3; by sequence model)
- Desulfitobacterium hafniense (strain Y51): argH, Argininosuccinate lyase (Q24ZG7; by sequence model)
- Desulforamulus reducens (strain ATCC BAA-1160 / DSM 100696 / MI-1) (Desulfotomaculum reducens): argH, Argininosuccinate lyase (A4J174; by sequence model)
- Desulforudis audaxviator (strain MP104C): argH, Argininosuccinate lyase (B1I1D1; by sequence model)
- Desulfotalea psychrophila (strain LSv54 / DSM 12343): argH, Argininosuccinate lyase (Q6AR60; by sequence model)
- Desulfovibrio desulfuricans (strain ATCC 27774 / DSM 6949 / MB): argH, Argininosuccinate lyase (B8IZS3; by sequence model)
- Dinoroseobacter shibae (strain DSM 16493 / NCIMB 14021 / DFL 12): argH, Argininosuccinate lyase (A8LL46; by sequence model)
- Ectopseudomonas mendocina (strain ymp) (Pseudomonas mendocina): argH, Argininosuccinate lyase (A4XNY5; by sequence model)
- Edwardsiella ictaluri (strain 93-146): argH, Argininosuccinate lyase (C5BC57; by sequence model)
- Ehrlichia canis (strain Jake): argH, Argininosuccinate lyase (Q3YSS4; by sequence model)
- Ehrlichia chaffeensis (strain ATCC CRL-10679 / Arkansas): argH, Argininosuccinate lyase (Q2GFQ7; by sequence model)
- Ehrlichia ruminantium (strain Gardel): argH, Argininosuccinate lyase (Q5FH83; by sequence model)
- Ehrlichia ruminantium (strain Welgevonden): argH, Argininosuccinate lyase (Q5HBZ4; by sequence model)
- Enterobacter sp. (strain 638): argH, Argininosuccinate lyase (A4WG51; by sequence model)
- Erwinia tasmaniensis (strain DSM 17950 / CFBP 7177 / CIP 109463 / NCPPB 4357 / Et1/99): argH, Argininosuccinate lyase (B2VGA9; by sequence model)
- Escherichia coli (strain 55989 / EAEC): argH, Argininosuccinate lyase (B7LA60; by sequence model)
- Escherichia coli (strain ATCC 8739 / DSM 1576 / NBRC 3972 / NCIMB 8545 / WDCM 00012 / Crooks): argH, Argininosuccinate lyase (B1IVB8; by sequence model)
- Escherichia coli (strain K12 / DH10B): argH, Argininosuccinate lyase (B1XBC5; by sequence model)
- Escherichia coli (strain K12 / MC4100 / BW2952): argH, Argininosuccinate lyase (C5A0Q9; by sequence model)
- Escherichia coli (strain K12): argH, Argininosuccinate lyase (P11447; by sequence model)
- Escherichia coli (strain SE11): argH, Argininosuccinate lyase (B6I5H6; by sequence model)
- Escherichia coli (strain UTI89 / UPEC): argH, Argininosuccinate lyase (Q1R3V1; by sequence model)
